EC 2.1.1.216: tRNA (guanine(26)-N(2))-dimethyltransferase

Other names: tRNA (m(2)2G26)dimethyltransferase
Class: Transferases (EC 2.-.-.-) > Transferring one-carbon groups (EC 2.1.-.-) > Methyltransferases (EC 2.1.1.-)
Reaction catalysed:
- guanosine(26) in tRNA + 2 S-adenosyl-L-methionine = N(2)-dimethylguanosine(26) in tRNA + 2 S-adenosyl-L-homocysteine + 2 H(+)
Rhea reactions: guanosine(26) in tRNA + 2 S-adenosyl-L-methionine = N(2)-dimethylguanosine(26) in tRNA + 2 S-adenosyl-L-homocysteine + 2 H(+) (RHEA:43140)
Comments:
- The enzyme dissociates from its tRNA substrate between the two consecutive methylation reactions.
- In contrast to EC 2.1.1.215, this enzyme does not catalyze the methylation of guanine(27) in tRNA.
- Formerly EC 2.1.1.32.

Swiss-Prot proteins (61 in 60 organisms):
- Aeropyrum pernix (strain ATCC 700893 / DSM 11879 / JCM 9820 / NBRC 100138 / K1): trm1 (Q9YDY7)
- Arabidopsis thaliana (Mouse-ear cress): At5g15810 (Q9LFU5), At3g02320 (Q9SRU7)
- Archaeoglobus fulgidus (strain ATCC 49558 / DSM 4304 / JCM 9628 / NBRC 100126 / VC-16): trm1 (O29443)
- Caenorhabditis elegans: trm-1 (Q23270)
- Drosophila melanogaster (Fruit fly): Trm1 (Q9VK89)
- Encephalitozoon cuniculi (strain GB-M1) (Microsporidian parasite): TRM1 (Q8SR99)
- Haloarcula marismortui (strain ATCC 43049 / DSM 3752 / JCM 8966 / VKM B-1809) (Halobacterium marismortui): trm1 (Q5UYV8)
- Halobacterium salinarum (strain ATCC 29341 / DSM 671 / R1): trm1 (B0R713)
- Halobacterium salinarum (strain ATCC 700922 / JCM 11081 / NRC-1) (Halobacterium halobium): trm1 (P57705)
- Haloquadratum walsbyi (strain DSM 16790 / HBSQ001): trm1 (Q18EA0)
- Halorubrum lacusprofundi (strain ATCC 49239 / DSM 5036 / JCM 8891 / ACAM 34): trm1 (B9LSI7)
- Homo sapiens (Human): TRMT1 (Q9NXH9)
- Metallosphaera sedula (strain ATCC 51363 / DSM 5348 / JCM 9185 / NBRC 15509 / TH2): trm1 (A4YHH9)
- Methanobrevibacter smithii (strain ATCC 35061 / DSM 861 / OCM 144 / PS): trm1 (A5UM08)
- Methanocaldococcus jannaschii (strain ATCC 43067 / DSM 2661 / JAL-1 / JCM 10045 / NBRC 100440) (Methanococcus jannaschii): trm1 (Q58356)
- Methanococcoides burtonii (strain DSM 6242 / NBRC 107633 / OCM 468 / ACE-M): trm1 (Q12Y46)
- Methanococcus aeolicus (strain ATCC BAA-1280 / DSM 17508 / OCM 812 / Nankai-3): trm1 (A6UUN6)
- Methanococcus maripaludis (Methanococcus deltae): trm1 (P0CW64)
- Methanococcus maripaludis (strain C5 / ATCC BAA-1333): trm1 (A4FZY5)
- Methanococcus maripaludis (strain C6 / ATCC BAA-1332): trm1 (A9A871)
- Methanococcus maripaludis (strain C7 / ATCC BAA-1331): trm1 (A6VIL5)
- Methanococcus maripaludis (strain DSM 14266 / JCM 13030 / NBRC 101832 / S2 / LL): trm1 (P0CW65)
- Methanocorpusculum labreanum (strain ATCC 43576 / DSM 4855 / Z): trm1 (A2SRK9)
- Methanoculleus marisnigri (strain ATCC 35101 / DSM 1498 / JR1): trm1 (A3CW75)
- Methanopyrus kandleri (strain AV19 / DSM 6324 / JCM 9639 / NBRC 100938): trm1 (Q8TYY7)
- Methanoregula boonei (strain DSM 21154 / JCM 14090 / 6A8): trm1 (A7I9E9)
- Methanosarcina acetivorans (strain ATCC 35395 / DSM 2834 / JCM 12185 / C2A): trm1 (Q8TGX6)
- Methanosarcina barkeri (strain Fusaro / DSM 804): trm1 (Q466T6)
- Methanosarcina mazei (strain ATCC BAA-159 / DSM 3647 / Goe1 / Go1 / JCM 11833 / OCM 88) (Methanosarcina frisia): trm1 (Q8PU28)
- Methanosphaera stadtmanae (strain ATCC 43021 / DSM 3091 / JCM 11832 / MCB-3): trm1 (Q2NI56)
- Methanosphaerula palustris (strain ATCC BAA-1556 / DSM 19958 / E1-9c): trm1 (B8GF12)
- Methanospirillum hungatei JF-1 (strain ATCC 27890 / DSM 864 / NBRC 100397 / JF-1): trm1 (Q2FN43)
- Methanothermobacter thermautotrophicus (strain ATCC 29096 / DSM 1053 / JCM 10044 / NBRC 100330 / Delta H) (Methanobacterium thermoautotrophicum): trm1 (O27258)
- Mus musculus (Mouse): Trmt1 (Q3TX08)
- Natronomonas pharaonis (strain ATCC 35678 / DSM 2160 / CIP 103997 / JCM 8858 / NBRC 14720 / NCIMB 2260 / Gabara) (Halobacterium pharaonis): trm1 (Q3IUJ2)
- Pyrobaculum aerophilum (strain ATCC 51768 / DSM 7523 / JCM 9630 / CIP 104966 / NBRC 100827 / IM2): trm1 (Q8ZWT5)
- Pyrobaculum arsenaticum (strain DSM 13514 / JCM 11321 / PZ6): trm1 (A4WMB7)
- Pyrobaculum calidifontis (strain DSM 21063 / JCM 11548 / VA1): trm1 (A3MTQ5)
- Pyrobaculum islandicum (strain DSM 4184 / JCM 9189 / GEO3): trm1 (A1RV26)
- Pyrobaculum neutrophilum (strain DSM 2338 / JCM 9278 / NBRC 100436 / V24Sta) (Thermoproteus neutrophilus): trm1 (B1YCV9)
- Pyrococcus abyssi (strain GE5 / Orsay): trm1 (Q9V1P3)
- Pyrococcus furiosus (strain ATCC 43587 / DSM 3638 / JCM 8422 / Vc1): trm1 (P81554)
- Pyrococcus horikoshii (strain ATCC 700860 / DSM 12428 / JCM 9974 / NBRC 100139 / OT-3): trm1 (O59493)
- Pyrococcus woesei: trm1 (P20300)
- Saccharolobus islandicus (strain L.S.2.15 / Lassen #1) (Sulfolobus islandicus): trm1 (C3MPR5)
- Saccharolobus islandicus (strain M.14.25 / Kamchatka #1) (Sulfolobus islandicus): trm1 (C3MYQ9)
- Saccharolobus islandicus (strain M.16.27) (Sulfolobus islandicus): trm1 (C3N5E1)
- Saccharolobus islandicus (strain M.16.4 / Kamchatka #3) (Sulfolobus islandicus): trm1 (C4KH07)
- Saccharolobus islandicus (strain Y.G.57.14 / Yellowstone #1) (Sulfolobus islandicus): trm1 (C3NDZ5)
- Saccharolobus islandicus (strain Y.N.15.51 / Yellowstone #2) (Sulfolobus islandicus): trm1 (C3NHQ8)
- Saccharolobus solfataricus (strain ATCC 35092 / DSM 1617 / JCM 11322 / P2) (Sulfolobus solfataricus): trm1 (Q97ZH0)
- Saccharomyces cerevisiae (strain ATCC 204508 / S288c) (Baker's yeast): TRM1 (P15565)
- Schizosaccharomyces pombe (strain 972 / ATCC 24843) (Fission yeast): trm1 (Q9P804)
- Sulfolobus acidocaldarius (strain ATCC 33909 / DSM 639 / JCM 8929 / NBRC 15157 / NCIMB 11770): trm1 (Q4J947)
- Sulfurisphaera tokodaii (strain DSM 16993 / JCM 10545 / NBRC 100140 / 7) (Sulfolobus tokodaii): trm1 (Q971V9)
- Thermococcus gammatolerans (strain DSM 15229 / JCM 11827 / EJ3): trm1 (C5A6N2)
- Thermococcus kodakarensis (strain ATCC BAA-918 / JCM 12380 / KOD1) (Pyrococcus kodakaraensis (strain KOD1)): trm1 (Q5JIB3)
- Thermococcus onnurineus (strain NA1): trm1 (B6YUU9)
- Thermoplasma acidophilum (strain ATCC 25905 / DSM 1728 / JCM 9062 / NBRC 15155 / AMRC-C165): trm1 (P57706)
- Thermoplasma volcanium (strain ATCC 51530 / DSM 4299 / JCM 9571 / NBRC 15438 / GSS1): trm1 (Q97AR2)
